Pathway: selenocysteinyl-tRNA(Sec) biosynthesis
Organism: Francisella tularensis subsp. holarctica (strain OSU18)

Class: Aminoacyl-tRNA biosynthesis

Sub-pathway: L-seryl-tRNA(Sec) from L-serine and tRNA(Sec)
Step 1 of 1: Serine--tRNA ligase, gene serS (FTH_1445), UniProt Q0BKX7, EC 6.1.1.11
  tRNA(Ser) + L-serine + ATP = L-seryl-tRNA(Ser) + AMP + diphosphate + H(+) [RHEA:12292]
  tRNA(Sec) + L-serine + ATP = L-seryl-tRNA(Sec) + AMP + diphosphate + H(+) [RHEA:42580]
  Location: Cytoplasm
  Evidence for the pathway: by sequence model
